Reaction: protein-N(pi)-phosphohistidine:N-acetyl-D-glucosamine 6-phosphotransferase
KEGG reaction R05199

## Equation
Protein N(pi)-phospho-L-histidine + N-Acetyl-D-glucosamine <=> Protein histidine + N-Acetyl-D-glucosamine 6-phosphate

## Compounds
  N-Acetyl-D-glucosamine (C00140, C8H15NO6)
  N-Acetyl-D-glucosamine 6-phosphate (C00357, C8H16NO9P)
  Protein histidine (C00615, C7H8N4O2R2)
  Protein N(pi)-phospho-L-histidine (C04261, C7H9N4O5PR2)

## Substrate-product pairs
  N-Acetyl-D-glucosamine / N-Acetyl-D-glucosamine 6-phosphate (RC00017)
  Protein histidine / Protein N(pi)-phospho-L-histidine (RC03206)

## Pathways
  Amino sugar and nucleotide sugar metabolism (map00520)

## Enzymes
  protein-Npi-phosphohistidine---N-acetyl-D-glucosamine phosphotransferase (EC 2.7.1.193)

## Orthologs
  sugar PTS system EIIA component (crr, K02777): E. coli crr
  N-acetylglucosamine PTS system EIICBA or EIICB component (nagE, K02804): E. coli nagE

## Cross-references
  RHEA: 49243
